2 reactions in ModelSEED biochemistry, ordered through shared intermediates.

1. NAD + Choline <=> NADH + H+ + Betaine aldehyde
  R08557, rxn10770; EC 1.1.1.1; dG'0 5.8 +/- 0.4 kcal/mol (eQuilibrator)
2. H2O + NAD + Betaine aldehyde => NADH + 2 H+ + BET
  p-cumic alcohol:NAD+ oxidoreductase, rxn01867; EC 1.2.1.8; dG'0 -8.2 +/- 0.4 kcal/mol (eQuilibrator)

Name of this MetaCyc pathway: glycine betaine biosynthesis II (Gram-positive bacteria)
Classes: Betaine Biosynthesis; Amine and Polyamine Biosynthesis